Automatic matches of the figure's words to Homo sapiens gene names (unchecked): PLN, STIM1, TRPC3, STIM2, DAO, RYR2, ORAI1, TLR3, RIPK1, TRADD, RIPK3, TRAF2, TLR4, OMD, MTOR, CDC42, RAC1, FADD, ROCK1, RHOA

Caption: Cytoscape shows the interactions between 9 major components of CSAEs and 4 known kidney injury pathways. The RhoA–ROCK pathway, apoptosis pathway, calcium regulation pathway, and necrosis pathway are represented by blue, pink, purple, and green, respectively
Paper: Actin Dysregulation Mediates Nephrotoxicity of Cassiae Semen Aqueous Extracts. Jinlan Yang, et al. Toxics. 2024 Aug;12(8). PMC11360101, F7
Pathway figure: Cytoscape shows the interactions between 9 major components of CSAEs and 4 known kidney injury pathways
